LACS2, long-chain acyl-CoA synthetase 2 (Arabidopsis thaliana)

Lipid-related gene in the LIPID MAPS Proteome Database (LMP010562). Gene ID 841367. UniProt Q9XIA9.

Synonyms: F13F21.14; F13F21_14; LACS2; LATERAL ROOT DEVELOPMENT 2; long-chain acyl-CoA synthetase 2; LRD2
Alternate names: long-chain acyl-CoA synthetase 2
EC Number: 6.2.1.3
Summary: Encodes a long chain acyl-CoA synthetase that catalyzes the synthesis of omega-hydroxy fatty acyl-CoA intermediates in the pathway to cutin synthesis. Required for repression of lateral root formation.
Catalytic Activity: ATP + a long-chain fatty acid + CoA = AMP + diphosphate + an acyl-CoA. {ECO:0000269 PubMed:12177484}.
Cofactor: Name=Mg(2+); Xref=ChEBI:CHEBI:18420; Evidence={ECO:0000250};
Disruption Phenotype: Dwarf phenotype with smaller, wrinkled leaves and overall reduced vigor. Higher water loss rate and susceptibility to drought stress. Defective in the cuticular membrane. Strong resistance to virulent Botrytis cinerea and enhanced susceptibility to avirulent Pseudomonas syringae. {ECO:0000269 PubMed:14973169, ECO:0000269 PubMed:17396154, ECO:0000269 PubMed:17434992, ECO:0000269 PubMed:20237894}.
Function: Activation of long-chain fatty acids for both synthesis of cellular lipids, and degradation via beta-oxidation. Acts in the cutin pathway. Preferentially uses palmitate, palmitoleate, oleate and linoleate. Required for repression of lateral root formation through its role in cutin biosynthesis and subsequent aerial tissues permeability. {ECO:0000269 PubMed:14973169, ECO:0000269 PubMed:15960613, ECO:0000269 PubMed:17396154, ECO:0000269 PubMed:17434992, ECO:0000269 PubMed:18952782}.
Induction: Positively regulated by WIN1. {ECO:0000269 PubMed:17449808}.
Pathway: Lipid metabolism; fatty acid metabolism.
Similarity: Belongs to the ATP-dependent AMP-binding enzyme family. {ECO:0000305}.
Subcellular Location: Endoplasmic reticulum {ECO:0000269 PubMed:20237894}.
Tissue Specificity: Expressed along the entire length of the stem, but expression was not entirely epidermal specific, with some expression found in internal cell layers as well. Was expressed in leave epidermal cells, flowers (sepals, petals, stamens, filaments and carpel), siliques and developing seeds. In roots, expression was detected in an internal cell layer, probably the endodermal layer. {ECO:0000269 PubMed:14973169, ECO:0000269 PubMed:19392700}.
KEGG pathways: Fatty acid biosynthesis; Fatty acid degradation; Peroxisome
GO function: ATP binding (IEA); long-chain fatty acid-CoA ligase activity (IDA); very long-chain fatty acid-CoA ligase activity (IDA)
GO process: cutin biosynthetic process (IMP); defense response to fungus (IMP); fatty acid metabolic process (TAS); lateral root formation (IMP); wax biosynthetic process (IGI)
GO component: endoplasmic reticulum (IDA); plasmodesma (IDA)
Domains: AMP-binding, conserved site; AMP-dependent synthetase/ligase